Organism: Escherichia coli (strain SMS-3-5 / SECEC)

Sub-pathway: protein N(6)-(lipoyl)lysine from lipoate
Step 1 of 2: Lipoate-protein ligase A, gene lplA (EcSMS35_4935), UniProt B1LEJ1, EC 6.3.1.20
  L-lysyl-[lipoyl-carrier protein] + (R)-lipoate + ATP = N(6)-[(R)-lipoyl]-L-lysyl-[lipoyl-carrier protein] + AMP + diphosphate + H(+) [RHEA:49288]
  Location: Cytoplasm
  Evidence for the pathway: by sequence model
Step 2 of 2: Lipoate-protein ligase A, gene lplA (EcSMS35_4935), UniProt B1LEJ1, EC 6.3.1.20
  L-lysyl-[lipoyl-carrier protein] + (R)-lipoate + ATP = N(6)-[(R)-lipoyl]-L-lysyl-[lipoyl-carrier protein] + AMP + diphosphate + H(+) [RHEA:49288]
  Location: Cytoplasm
  Function: Catalyzes both the ATP-dependent activation of exogenously supplied lipoate to lipoyl-AMP and the transfer of the activated lipoyl onto the lipoyl domains of lipoate-dependent enzymes.
  Evidence for the pathway: by sequence model

Pathway: protein lipoylation via exogenous pathway (protein modification) in Escherichia coli (strain SMS-3-5 / SECEC).
